phenylpiperazine
organism not stated, Comparative Toxicogenomics Database, MeSH C031503

Phenylpiperazine analog results in decreased activity of protein:
- BACE1 (PMID 16412632)
